Organism: Neisseria meningitidis serogroup C (strain 053442)

Member: 4-hydroxybenzoate octaprenyltransferase, gene ubiA (NMCC_0695), UniProt A9M390, EC 2.5.1.39
  all-trans-octaprenyl diphosphate + 4-hydroxybenzoate = 4-hydroxy-3-(all-trans-octaprenyl)benzoate + diphosphate [RHEA:27782]
  Cofactors: Mg(2+)
  Location: Cell inner membrane; Multi-pass membrane protein
  Evidence for the pathway: by sequence model
Member: Ubiquinone/menaquinone biosynthesis C-methyltransferase UbiE, gene ubiE (NMCC_0707), UniProt A9M3A0, EC 2.1.1.163, 2.1.1.201
  a 2-demethylmenaquinol + S-adenosyl-L-methionine = a menaquinol + S-adenosyl-L-homocysteine + H(+) [RHEA:42640]
  a 2-methoxy-6-(all-trans-polyprenyl)benzene-1,4-diol + S-adenosyl-L-methionine = a 5-methoxy-2-methyl-3-(all-trans-polyprenyl)benzene-1,4-diol + S-adenosyl-L-homocysteine + H(+) [RHEA:28286]
  Function: Methyltransferase required for the conversion of demethylmenaquinol (DMKH2) to menaquinol (MKH2) and the conversion of 2-polyprenyl-6-methoxy-1,4-benzoquinol (DDMQH2) to 2-polyprenyl-3-methyl-6-methoxy-1,4-benzoquinol (DMQH2).
  Evidence for the pathway: by sequence model
Member: Ubiquinone biosynthesis O-methyltransferase, gene ubiG (NMCC_0169), UniProt A9M0C4, EC 2.1.1.222, 2.1.1.64
  a 3-demethylubiquinol + S-adenosyl-L-methionine = a ubiquinol + S-adenosyl-L-homocysteine + H(+) [RHEA:44380]
  a 3-(all-trans-polyprenyl)benzene-1,2-diol + S-adenosyl-L-methionine = a 2-methoxy-6-(all-trans-polyprenyl)phenol + S-adenosyl-L-homocysteine + H(+) [RHEA:31411]
  Evidence for the pathway: by sequence model

Pathway: ubiquinone biosynthesis (cofactor biosynthesis) in Neisseria meningitidis serogroup C (strain 053442).
